MNXR152986: Anthranilate synthase 2

Reaction: anthranilate (MNXM188) + H(+) (MNXM1) + pyruvate (MNXM23) + H2O (WATER) = chorismate (MNXM337) + NH4(+) (MNXM729302)
Mass and charge balanced.
Compounds:
- anthranilate (MNXM188; chebi:16567), C7H6NO2, charge -1, SMILES NC1=C(C(=O)[O-])C=CC=C1
- H(+) (MNXM1; mnx:PROTON), H, charge 1, SMILES [H+]
- pyruvate (MNXM23; chebi:15361), C3H3O3, charge -1, SMILES CC(=O)C(=O)[O-]
- H2O (WATER; mnx:WATER), H2O, charge 0, SMILES [H]O[H]
- chorismate (MNXM337; chebi:29748), C10H8O6, charge -2, SMILES C=C(O[C@@H]1C=C(C(=O)[O-])C=C[C@H]1O)C(=O)[O-]
- NH4(+) (MNXM729302; chebi:28938), H4N, charge 1, SMILES [H][N+]([H])([H])[H]
EC numbers: 4.1.3.27 (anthranilate synthase)

The same reaction in each source database:
- BiGG ANS2 (Anthranilate synthase 2): Anthranilate + H+ + H2O H2O + Pyruvate = Chorismate + Ammonium
- BiGG ANSN (Anthranilate synthase (NH3)): Anthranilate + H2O H2O + Pyruvate = Chorismate + Ammonia
- BiGG ATNS_nh4 (Anthranilate synthase, ammonia): Anthranilate + H+ + H2O H2O + Pyruvate = Chorismate + Ammonium
- KEGG R00985 (chorismate pyruvate-lyase (amino-accepting; anthranilate-forming)): Chorismate + Ammonia <=> Anthranilate + Pyruvate + H2O
- SABIO-RK 1279: NH3 + Chorismate = Pyruvate + H2O + Anthranilate
- ModelSEED rxn00726 (chorismate pyruvate-lyase (amino-accepting; anthranilate-forming); Anthranilate synthase, ammonia; R00985; anthranilate-forming); anthranilatesynthase2; chorismate pyruvate-lyase (amino-accepting): NH3 + Chorismate = H2O + Pyruvate + H+ + Anthranilate
- ModelSEED rxn32242 (chorismate pyruvate-lyase (amino-accepting; anthranilate-forming); Anthranilate synthase, ammonia; anthranilate-forming); anthranilatesynthase2; chorismate pyruvate-lyase (amino-accepting; rxn619_p): NH3 + Chorismate = H2O + Pyruvate + H+ + Anthranilate
- ModelSEED rxn35359 (Anthranilate synthase, ammonia; R_ATNS_LPAREN_nh4_RPAREN_; anthranilate-forming); anthranilatesynthase2; chorismate pyruvate-lyase (amino-accepting): NH3 + Chorismate = H2O + Pyruvate + H+ + Anthranilate
- VMH ANS2: Ammonium + chorismate => h + Water + Pyruvate + anthranilate
